Pathway figure: Longitudinal Multi-Omics Study of a Mother-Infant Dyad from Breastfeeding to Weaning: An Individualized Approach to Understand the Interactions Among Diet, Fecal Metabolome and Microbiota Composition
Paper: Longitudinal Multi-Omics Study of a Mother-Infant Dyad from Breastfeeding to Weaning: An Individualized Approach to Understand the Interactions Among Diet, Fecal Metabolome and Microbiota Composition. Giorgia Conta, et al. Front Mol Biosci. 2021;8:688440. PMC8520934, F10

Caption: Metabolic pathway of carbohydrate fermentation. In red are highlighted the microbial fermentation’s products as measured by NMR spectroscopy. The products depending on Pyruvate hub are predominant during BM and FBM periods, the products depending on AcetylCoA hub are predominant during W period.
